N1-hydroxy-N1-succinylputrescine:N1-hydroxy-N1-succinylputrescine ligase
KEGG reaction R13317

[Equation]
2 ATP + 2 N1-Hydroxy-N1-succinylputrescine <=> 2 AMP + 2 Diphosphate + Putrebactin

[Compounds]
- ATP (C00002, C10H16N5O13P3)
- Diphosphate (C00013, H4P2O7)
- AMP (C00020, C10H14N5O7P)
- Putrebactin (C22913, C16H28N4O6)
- N1-Hydroxy-N1-succinylputrescine (C22914, C8H16N2O4)

[Enzymes]
- putrebactin synthase (EC 6.3.2.63)

[Orthologs]
- putrebactin synthase (pubC, K28698)

[Comment]
- two-step reaction (see R13315+R13316)
